Phaseollidin (cpd03103) in ModelSEED biochemistry

formula C20H20O4, charge 0, mass 324.0; SMILES CC(C)=CCc1c(O)ccc2c1O[C@H]1c3ccc(O)cc3OC[C@@H]21; InChIKey OFWYIUYVHYPQNX-JXFKEZNVSA-N

Synonyms: (-)-Phaseollidin; (-)-phaseollidin; (6aR,11aR)-10-(3-methylbut-2-en-1-yl)-6a,11a-dihydro-6H-[1]benzofuro[3,2-c]chromene-3,9-diol

KEGG C05230; MetaCyc CPD-4885; ChEBI 17556

Formed in:
- Phaseollidin hydrate <=> H2O + Phaseollidin (rxn03233, EC 4.2.1.97)
- DMAPP + (6aR,11aR)-3,9-Dihydroxypterocarpan => PPi + Phaseollidin (rxn24048)
Consumed in:
- NADPH + O2 + H+ + Phaseollidin => 2 H2O + NADP + Phaseolin (rxn24052)